N-acetylmuramate degradation in Exiguobacterium sp. (strain ATCC BAA-1283 / AT1b)

Class: Amino-sugar metabolism

Member: N-acetylmuramic acid 6-phosphate etherase, gene murQ (EAT1b_1393), UniProt C4KZ07, EC 4.2.1.126
  N-acetyl-D-muramate 6-phosphate + H2O = N-acetyl-D-glucosamine 6-phosphate + (R)-lactate [RHEA:26410]
  Function: Specifically catalyzes the cleavage of the D-lactyl ether substituent of MurNAc 6-phosphate, producing GlcNAc 6-phosphate and D-lactate.
  Evidence for the pathway: by sequence model
